Steroid biosynthesis in Arabidopsis thaliana
Subsystem of Published model iRS1597, a genome-scale metabolic model of Arabidopsis thaliana. It holds 30 reactions and 21 genes.
The model file names no subsystems; reactions are grouped by the subsystem or pathway that their identifiers have in BiGG, VMH, KEGG or MetaCyc, so a group may be only a fragment of its pathway.

1. Farnesyl-diphosphate:farnesyl-diphosphate farnesyltransferase
   2 trans,trans-Farnesyl diphosphate → Diphosphate + Presqualene diphosphate  (cytoplasm)
   Genes: SQS1 [AT4G34640] or SQS2 [AT4G34650]

2. Presqualene diphosphate:farnesyl-diphosphate farnesyltransferase
   NADPH + H+ + Presqualene diphosphate → NADP+ + Diphosphate + Squalene  (cytoplasm)
   Genes: SQS1 [AT4G34640] or SQS2 [AT4G34650]

3. cholesterol:NADP+ Delta24-oxidoreductase
   NADPH + H+ + Desmosterol → NADP+ + Cholesterol  (cytoplasm)
   Genes: DWF1 [AT3G19820]

4. lanosterol delta24-reductase
   NADP+ + 24,25-Dihydrolanosterol ⇌ NADPH + H+ + Lanosterol  (cytoplasm)
   Genes: DWF1 [AT3G19820]

5. (S)-2,3-Epoxysqualene mutase (cyclizing, lanosterol-forming)
   Lanosterol → (S)-2,3-Epoxysqualene  (cytoplasm)
   Genes: LAS1 [AT3G45130]

6. Lanosterol,NADPH:oxygen oxidoreductase (14-methyl cleaving)
   2 NADPH + 3 Oxygen + 2 Lanosterol ⇌ 2 H2O + 2 NADP+ + 2 Formate + 4 H+ + 2 4,4-Dimethyl-5alpha-cholesta-8,14,24-trien-3beta-ol  (cytoplasm)
   Genes: CYP51G1 [AT1G11680]

7. 4,4-dimethyl-5a-cholesta-8,24-dien-3b-ol:NADP+ D14-oxidoreductase
   NADP+ + 14-Demethyllanosterol ⇌ NADPH + H+ + 4,4-Dimethyl-5alpha-cholesta-8,14,24-trien-3beta-ol  (cytoplasm)
   Genes: FK [AT3G52940]

8. Cycloeucalenol lyase (cyclopropane-decyclizing)
   Cycloeucalenol ⇌ Obtusifoliol  (cytoplasm)
   Genes: CPI1 [AT5G50375]

9. delta8,24-Cholestadien-3beta-ol delta7-delta8-isomerase
   Zymosterol → 5alpha-Cholesta-7,24-dien-3beta-ol  (cytoplasm)
   Genes: HYD1 [AT1G20050]

10. lanosterol D24-reductase
   NADP+ + 5alpha-Cholest-7-en-3beta-ol ⇌ NADPH + H+ + 5alpha-Cholesta-7,24-dien-3beta-ol  (cytoplasm)
   Genes: DWF1 [AT3G19820]

11. R07483_c
   NADPH + H+ + 4alpha-Methyl-5alpha-ergosta-8,14,24(28)-trien-3beta-ol → NADP+ + 4alpha-Methylfecosterol  (cytoplasm)
   Genes: FK [AT3G52940]

12. R07484_c
   24-Methylene lophenol → 4alpha-Methylfecosterol  (cytoplasm)
   Genes: HYD1 [AT1G20050]

13. R07486_c
   delta7-Avenasterol → 5-Dehydroavenasterol  (cytoplasm)
   Genes: STE1 [AT3G02580]

14. R07489_c
   Stigmasterol → Sitosterol  (cytoplasm)
   Genes: CYP710A3 [AT2G28850] or CYP710A4 [AT2G28860] or CYP710A2 [AT2G34490] or CYP710A1 [AT2G34500]

15. R07488_c
   NADP+ + Sitosterol → NADPH + H+ + Isofucosterol  (cytoplasm)
   Genes: DWF1 [AT3G19820]

16. R07487_c
   Isofucosterol → 5-Dehydroavenasterol  (cytoplasm)
   Genes: DWF5 [AT1G50430]

17. R07491_c
   Episterol → 5-Dehydroepisterol  (cytoplasm)
   Genes: STE1 [AT3G02580]

18. R07493_c
   NADP+ + Campesterol → NADPH + H+ + 24-Methylenecholesterol  (cytoplasm)
   Genes: DWF1 [AT3G19820]

19. R07492_c
   24-Methylenecholesterol → 5-Dehydroepisterol  (cytoplasm)
   Genes: DWF5 [AT1G50430]

20. R07498_c
   NADPH + H+ + Zymosterol → NADP+ + 5alpha-Cholest-8-en-3beta-ol  (cytoplasm)
   Genes: DWF1 [AT3G19820]

21. 5alpha-Cholest-7-en-3beta-ol delta7-delta8-isomerase
   5alpha-Cholest-7-en-3beta-ol ⇌ 5alpha-Cholest-8-en-3beta-ol  (cytoplasm)
   Genes: HYD1 [AT1G20050]

22. R07499_c
   NADP+ + 4,4-Dimethyl-5alpha-cholesta-8-en-3beta-ol → NADPH + H+ + 14-Demethyllanosterol  (cytoplasm)
   Genes: DWF1 [AT3G19820]

23. R07509_c
   2 NADPH + 3 Oxygen + 2 14-Demethyllanosterol → 2 H2O + 2 NADP+ + 4 H+ + 2 4alpha-Methylzymosterol-4-carboxylate  (cytoplasm)
   Genes: SMO2-1 [AT1G07420]

24. R07507_c
   NADPH + H+ + 7-Dehydrodesmosterol → NADP+ + Cholesta-5,7-dien-3beta-ol  (cytoplasm)
   Genes: DWF1 [AT3G19820]

25. Cholesterol:NAD+ delta7-oxidoreductase
   NADH + H+ + Cholesta-5,7-dien-3beta-ol → NAD+ + Cholesterol  (cytoplasm)
   Genes: DWF5 [AT1G50430]

26. Cholesterol:NADP+ delta7-oxidoreductase
   NADPH + H+ + Cholesta-5,7-dien-3beta-ol → NADP+ + Cholesterol  (cytoplasm)
   Genes: DWF5 [AT1G50430]

27. 5alpha-cholest-7-en-3beta-ol, NADH:oxygen 5-oxidoreductase
   2 H2O + NAD+ + Cholesta-5,7-dien-3beta-ol ⇌ NADH + Oxygen + H+ + 5alpha-Cholest-7-en-3beta-ol  (cytoplasm)
   Genes: STE1 [AT3G02580]

28. (S)-2,3-Epoxysqualene mutase (cyclizing, cycloartenol-forming)
   Cycloartenol → (S)-2,3-Epoxysqualene  (cytoplasm)
   Genes: LUP2 [AT1G78960] or CAS1 [AT2G07050] or LAS1 [AT3G45130] or PEN1 [AT4G15340] or PEN3 [AT5G36150] or MRN1 [AT5G42600]

29. S-Adenosyl-L-methionine:zymosterol C-methyltransferase
   S-Adenosyl-L-methionine + Zymosterol ⇌ S-Adenosyl-L-homocysteine + Fecosterol  (cytoplasm)
   Genes: SMT1 [AT5G13710]

30. R07481_c
   S-Adenosyl-L-homocysteine + 24-Methylenecycloartanol → S-Adenosyl-L-methionine + Cycloartenol  (cytoplasm)
   Genes: SMT1 [AT5G13710]

Genes: SQS1, SQS2, DWF5, DWF1, LAS1, LUP2, CAS1, PEN1, PEN3, MRN1, STE1, HYD1, CPI1, SMT1, FK, CYP710A3, CYP710A4, CYP710A2, CYP710A1, CYP51G1, SMO2-1